troglitazone sulfate
Rattus norvegicus, Comparative Toxicogenomics Database, MeSH C549564

Interactions in context:
- troglitazone sulfate binds to and results in decreased activity of ABCB11 protein (PMID 11179459)
- troglitazone sulfate inhibits the reaction [ABCB11 protein results in increased export of Taurocholic Acid] (PMID 11179459, 11557132)
